Reaction: S-Adenosyl-L-methionine + Pyrazole <-> S-Adenosyl-L-homocysteine + 1-Methylpyrazole (SABIO-RK)

Oryctolagus cuniculus: amine N-methyltransferase (EC 2.1.1.49), INMT (O97972). Source: Amine N-methyltransferases from rabbit liver (PMID 3949799).
  Pyrazole + S-Adenosyl-L-methionine => 1-Methylpyrazole + S-Adenosyl-L-homocysteine; tissue liver; rate law Michaelis-Menten; pH 7.6, 37 °C; Km(Pyrazole) 0.0015 M, kcat 0.25 s^-1, concentration(S-Adenosyl-L-methionine) 3.4e-05 M
  S-Adenosyl-L-methionine + Pyrazole => 1-Methylpyrazole + S-Adenosyl-L-homocysteine; tissue liver; rate law Michaelis-Menten; pH 7.6, 37 °C; Km(Pyrazole) 0.0032 M, concentration(S-Adenosyl-L-methionine) 3.4e-05 M, kcat 0.1 s^-1